Organism: Theileria parva Muguga
Source: Library of Apicomplexan Metabolic Pathways (LAMP)

Enzymes:
- Dolichyl-phosphate beta-D-mannosyltransferase (DPM1); EC Number: 2.4.1.83; Gene id: TP02_0741
- Dolichol kinase; EC Number: 2.7.1.108; Gene id: TP02_0702
- Nucleoside diphosphate kinase; EC Number: 2.7.4.6; Gene id: TP02_0422

Pathway name: Dolichol metabolism

Dolichol metabolism pathway shows the synthesis of dolichyl D-mannosyl phosphate, a substrate of GPI anchor biosynthesis pathway from dolichol acquired from host. The dolichol metabolism pathway is also present in Plasmodium falciparum. Plasmodium can synthesise dolichyl phosphate from both dolichol and dolichyl diphosphate, whereas Piroplasma can only phosphorylate dolichol to dolichyl phosphate. Dolichyl D-mannosyl phosphate is also a substrate for N-glycans. The enzymes for N-glycan synthesis is absent in both Plasmodium and Piroplasma species. The N-glycan biosynthesis is present in the Coccidia branch of Apicomplexa.

Sources and fates of metabolites:
- substrate Dolichol, from Host
- product Dolichylphosphate D-mannose, used in GPI anchor biosynthesis
- substrate GDP-mannose, from Mannose and fructose metabolism
